PMF1: innate immunity interactions
Curated in InnateDB. Organism: Homo sapiens.

- RUNX2 interacts with PMF1 (physical association; PMF1 dna). unspecified method, PMID 18321663; affinity chromatography technology, astrocyte, glioma cell line, PMID 18438928
- ZWINT interacts with PMF1 (physical association). anti tag coimmunoprecipitation, epithelial cell, embryonic kidney cell line, PMID 26186194